Organism: Homo sapiens

Regulation collected from pathway and interaction resources:
GNAS (Neuroendocrine secretory protein 55) acts on [this gene product] [CellTalkDB, Fantom5, HINT, STRING, iTALK; PMID 32196115, 26272612, 29466332, 31915381, 32690941, 32724086, 33027691, 33177239, 33957078, 34145245, 34260945, 34547628, 34937906, 35013280, 35217653, 38346960]
GNAS (Protein ALEX) acts on [this gene product] [CellTalkDB, Fantom5, HINT, STRING, iTALK; PMID 32196115, 26272612, 29466332, 31915381, 32690941, 32724086, 33027691, 33177239, 33957078, 34145245, 34260945, 34547628, 34937906, 35013280, 35217653, 38346960]
GNAS (Guanine nucleotide-binding protein G(s) subunit alpha isoforms short) acts on [this gene product] [CellTalkDB, Fantom5, HINT, STRING, iTALK; PMID 32196115, 26272612, 29466332, 31915381, 32690941, 32724086, 33027691, 33177239, 33957078, 34145245, 34260945, 34547628, 34937906, 35013280, 35217653, 38346960]
GNAS (Guanine nucleotide-binding protein G(s) subunit alpha isoforms XLas) acts on [this gene product] [CellTalkDB, Fantom5, HINT, STRING, iTALK; PMID 32196115, 26272612, 29466332, 31915381, 32690941, 32724086, 33027691, 33177239, 33957078, 34145245, 34260945, 34547628, 34937906, 35013280, 35217653, 38346960]
GCG (Pro-glucagon) activates [this gene product] [BioGRID, CellCall, CellChatDB, CellPhoneDB, CellTalkDB, Fantom5, Guide2Pharma, HINT, HPMR, HPRD, KEGG, Ramilowski2015, SIGNOR, STRING, Wang, connectomeDB2020, iTALK, scConnect; PMID 11116211, 15528268, 7937318, 8404634, 18248821, 19861722, 26308095, 29877701, 32690941, 33027691, 34145245]
CALM1 (Calmodulin-1) acts on [this gene product] [CellTalkDB, Fantom5, HPRD, iTALK; PMID 32196115, 15670850]
Signalling regulators without a cited paper, each activates [this gene product]: ZGLP1 [KEGG]
MAFA (Transcription factor MafA) induces transcription of [this gene product] [ExTRI, SIGNOR; PMID 17149590]
Small molecules without a cited paper, each acts on [this gene product]: 36462 [CancerDrugsDB]
Binding partners, no direction known: CD81 [HINT, Lit-BM-17; PMID 23864651, 28597972]; IFITM3 [HINT, Lit-BM-17; PMID 23864651, 26272612]; SLC15A4 [HINT, Lit-BM-17; PMID 23864651, 28597972]

Intercellular roles and location: cell surface, extracellular, intracellular, plasma membrane, plasma membrane transmembrane, receptor, transmembrane
SIGNOR pathways: GLP-1 and GIP receptor signaling in PDAC; GPCR_CRC

Target: GLP1R
Identifier: P43220
Protein name: Glucagon-like peptide 1 receptor